Reaction: a metridin substrate (MNXM1089785) + H2O (WATER) = N-terminal L-alpha-amino-acid residue (MNXM729029) + C-terminal proteinogenic amino-acid residue (MNXM729060)
Mass and charge balanced.

The same reaction in each source database:
- MetaCyc: a metridin substrate + H2O => a peptide + a peptide

Names: metridin
EC numbers: 3.4.21.3 (metridin)
Source identifiers: MetaCyc 3.4.21.3-RXN
MetaNetX MNXR151112
